Schematic view of the sequential enzymatic reactions for de novo pyrimidine biosynthesis in P
Insights into Integrated Lead Generation and Target Identification in Malaria and Tuberculosis Drug Discovery. John Okombo, et al. Acc Chem Res. 2017 Jul 18;50(7):1606-1616. PMC5518282, F9

Schematic view of the sequential enzymatic reactions for de novo pyrimidine biosynthesis in P. falciparum with selective inhibition of PfDHODH (red) able to block the necessary transfer of electrons into the second half of the pathway.
